Organism: Prochlorococcus marinus (strain MIT 9515)

Member: 7-cyano-7-deazaguanine synthase, gene queC (P9515_18821), UniProt A2BZ78, EC 6.3.4.20
  7-carboxy-7-carbaguanine + NH4(+) + 2 ATP => 7-cyano-7-carbaguanine + 2 AMP + 2 diphosphate + 2 H(+) [RHEA:27982]
  7-carboxy-7-carbaguanine + ATP + H(+) => 7-carboxyadenylyl-7-carbaguanine + diphosphate [RHEA:85175]
  7-carboxyadenylyl-7-carbaguanine + NH4(+) => 7-amido-7-carbaguanine + AMP + 2 H(+) [RHEA:85179]
  7-amido-7-carbaguanine + ATP => 7-iminomethyladenylyl-7-carbaguanine + diphosphate [RHEA:85183]
  7-iminomethyladenylyl-7-carbaguanine => 7-cyano-7-carbaguanine + AMP + H(+) [RHEA:85187]
  Cofactors: Zn(2+)
  Evidence for the pathway: by sequence model

Pathway: 7-cyano-7-deazaguanine biosynthesis (purine metabolism) in Prochlorococcus marinus (strain MIT 9515).
